Organism: Mus musculus
Source: miRTarBase
Content: experimentally tested microRNA to target interactions; genes are those of the organism named

Weak evidence from HITS-CLIP聽, PMID 24038734 (1):
Mill2

microRNA: hsa-miR-5001-5p
